Target: RTRAF
Organism: Homo sapiens
Identifier: Q9Y224
Protein name: tRNA-splicing ligase complex subunit RTRAF

Regulation collected from pathway and interaction resources:
AR (Androgen receptor) regulates transcription of RTRAF [HTRIdb; PMID 20610535]
FOXP3 (Forkhead box protein P3) regulates transcription of RTRAF [HTRIdb; PMID 20554955]
Binding partners, no direction known: DDX1 [HINT, IntAct; PMID 24608264, 33961781, 30021884]; FAM98A [HINT, IntAct; PMID 28040436, 25416956, 31515488]; NIN [HPRD, Lit-BM-17, SPIKE; PMID 15147888, 17145710]; RTCB [HINT, IntAct; PMID 30833792, 35271311, 24608264]; RTRAF [HINT, HPRD, IntAct, Lit-BM-17; PMID 15147888, 24608264, 34854379]

Intercellular roles and location: intracellular